ARHGEF7: innate immunity interactions
Curated in InnateDB. Organism: Homo sapiens.

- NOD2 physically associates with ARHGEF7 (physical association). anti bait coimmunoprecipitation, monocyte, peripheral blood, PMID 18684957
- RAC1 physically associates with ARHGEF7 (physical association). anti bait coimmunoprecipitation, monocyte, peripheral blood, PMID 18684957